MNXR143874: quercetin-3-gentiotioside 1,6-glucosyltransferase

Reaction: UDP (MNXM1102128) + quercetin 3-O-gentiotetroside (MNXM114726) + H(+) (MNXM1) = quercetin 3-beta-gentiotrioside (MNXM114557) + UDP-alpha-D-glucose (MNXM1364019)
Mass and charge balanced.
Compounds:
- UDP (MNXM1102128; chebi:58223), C9H11N2O12P2, charge -3, SMILES O=C1C=CN([C@@H]2O[C@H](COP(=O)([O-])OP(=O)([O-])[O-])[C@@H](O)[C@H]2O)C(=O)N1
- quercetin 3-O-gentiotetroside (MNXM114726; chebi:145766), C39H50O27, charge 0, SMILES O=C1C(O[C@@H]2O[C@H](CO[C@@H]3O[C@H](CO[C@@H]4O[C@H](CO[C@@H]5O[C@H](CO)[C@@H](O)[C@H](O)[C@H]5O)[C@@H](O)[C@H](O)[C@H]4O)[C@@H](O)[C@H](O)[C@H]3O)[C@@H](O)[C@H](O)[C@H]2O)=C(C2=CC(O)=C(O)C=C2)OC2=CC(O)=CC(O)=C12
- H(+) (MNXM1; mnx:PROTON), H, charge 1, SMILES [H+]
- quercetin 3-beta-gentiotrioside (MNXM114557; chebi:136780), C33H40O22, charge 0, SMILES O=C1C(O[C@@H]2O[C@H](CO[C@@H]3O[C@H](CO[C@@H]4O[C@H](CO)[C@@H](O)[C@H](O)[C@H]4O)[C@@H](O)[C@H](O)[C@H]3O)[C@@H](O)[C@H](O)[C@H]2O)=C(C2=CC(O)=C(O)C=C2)OC2=C1C(O)=CC(O)=C2
- UDP-alpha-D-glucose (MNXM1364019; chebi:58885), C15H22N2O17P2, charge -2, SMILES O=C1C=CN([C@@H]2O[C@H](COP(=O)([O-])OP(=O)([O-])O[C@H]3O[C@H](CO)[C@@H](O)[C@H](O)[C@H]3O)[C@@H](O)[C@H]2O)C(=O)N1
EC numbers: 2.4.1

The same reaction in each source database:
- MetaCyc RXN-13799 (quercetin-3-gentiotioside 1,6-glucosyltransferase): UDP-alpha-D-glucose + quercetin-3-gentiotrioside => quercetin-3-gentiotetraside + UDP + H+
- ModelSEED rxn42879 (quercetin-3-gentiotioside 1,6-glucosyltransferase): UDP-glucose + quercetin-3-gentiotrioside = UDP + quercetin-3-gentiotetraside
